MNXR190330: 6-hydroxypseudooxynicotine dehydrogenase

Reaction: AH2 + 2,6-dihydroxypseudooxynicotine = 6-hydroxypseudooxynicotine + A + H2O
Not balanced or not checked.
Compounds:
- AH2 (MNXM1105763; chebi:17499), H4*, charge 0, SMILES [H][*]([H])([H])[H]
- 2,6-dihydroxypseudooxynicotine (MNXM1368965; chebi:66944), C10H15N2O3, charge 1, SMILES C[NH2+]CCCC(=O)C1=CC=C(O)N=C1O
- 6-hydroxypseudooxynicotine (MNXM1412; chebi:58682), C10H15N2O2, charge 1, SMILES C[NH2+]CCCC(=O)C1=CN=C(O)C=C1
- A (MNXM35; chebi:13193), H4*, charge 0, SMILES [H][*]([H])([H])[H]
- H2O (WATER; mnx:WATER), H2O, charge 0, SMILES [H]O[H]
EC numbers: 1.5.99.14 (6-hydroxypseudooxynicotine dehydrogenase)

The same reaction in each source database:
- Rhea 34223: 6-hydroxypseudooxynicotine + A + H2O = 2,6-dihydroxypseudooxynicotine + AH2
